Tilia cordata pollen Drug Metabolism (SMP0128786)

Organism: Homo sapiens
Category: Metabolic

Compounds and other labels in the diagram
Amino acids; Protein